Equation: 2'-deoxyuridine + 2-oxoglutarate + O2 = 2-deoxy-D-ribono-1,4-lactone + uracil + succinate + CO2
Participants:
- 2'-deoxyuridine: CHEBI:16450; formula C9H12N2O5, charge 0; SMILES O=c1ccn([C@H]2C[C@H](O)[C@@H](CO)O2)c(=O)[nH]1
- 2-oxoglutarate [2-oxoglutarate(2−)]: CHEBI:16810; formula C5H4O5, charge -2; SMILES O=C([O-])CCC(=O)C(=O)[O-]
- O2 [dioxygen]: CHEBI:15379; formula O2, charge 0; SMILES O=O
- 2-deoxy-D-ribono-1,4-lactone: CHEBI:17281; formula C5H8O4, charge 0; SMILES O=C1C[C@H](O)[C@@H](CO)O1
- uracil: CHEBI:17568; formula C4H4N2O2, charge 0; SMILES O=c1cc[nH]c(=O)[nH]1
- succinate [succinate(2−)]: CHEBI:30031; formula C4H4O4, charge -2; SMILES O=C([O-])CCC(=O)[O-]
- CO2 [carbon dioxide]: CHEBI:16526; formula CO2, charge 0; SMILES O=C=O
Reaction SMILES (left to right): O=C1C=CN([C@H]2C[C@H](O)[C@@H](CO)O2)C(=O)N1.O=C([O-])CCC(=O)C(=O)[O-].O=O>>O=C1C[C@H](O)[C@@H](CO)O1.O=C1C=CNC(=O)N1.O=C([O-])CCC(=O)[O-].O=C=O
Status: approved, chemically balanced.

Literature: PMID:4040518

Enzyme classification: EC 1.14.11.10, pyrimidine-deoxynucleoside 1'-dioxygenase
Gene Ontology function: GO:0047079 deoxyuridine 1'-dioxygenase activity
Cross-references: MetaCyc 1.14.11.10-RXN; KEGG R02486
Rhea entry RHEA:23316.
